CAZyme families that share one substrate:

GH36 (EC 2.4.1.67)
GH36 (EC 2.4.1.82)
GH4 (EC 3.2.1.22)

This is CAZyme families acting on raffinose.